Organism: Homo sapiens

Regulation collected from pathway and interaction resources:
- E2F4 (Transcription factor E2F4) regulates transcription of [this gene product] [HTRIdb; PMID 17531812]

Intercellular roles and location: intracellular

Target: PMS2P2
Identifier: O95744
Protein name: Putative postmeiotic segregation increased 2-like protein 2